Reaction: 5-phosphooligonucleotides = a single stranded DNA + H2O
Not balanced or not checked.
Compounds:
- 5-phosphooligonucleotides (MNXM488485; seedM:cpd22168), C15H21O19P4*4, charge -5, SMILES [*]OP(=O)([O-])O[C@H]1C[C@H]([*])O[C@@H]1COP(=O)([O-])O[C@H]1C[C@H]([*])O[C@@H]1COP(=O)([O-])O[C@H]1C[C@H]([*])O[C@@H]1COP(=O)([O-])[O-]
- a single stranded DNA (MNXM82158; metacycM:Single-Stranded-DNAs), C15H21O19P4*5, charge -4, SMILES [*]OP(=O)([O-])OC[C@H]1O[C@@H]([*])C[C@@H]1OP(=O)([O-])OC[C@H]1O[C@@H]([*])C[C@@H]1OP(=O)([O-])OC[C@H]1O[C@@H]([*])C[C@@H]1OP(=O)([O-])O[*]
- H2O (WATER; mnx:WATER), H2O, charge 0, SMILES [H]O[H]

The same reaction in each source database:
- ModelSEED: H2O + Single-Stranded-DNAs = 5-phosphooligonucleotides

Names: deoxyribonuclease IV
EC numbers: 3.1.21.2 (deoxyribonuclease IV)
Source identifiers: ModelSEED rxn45605
MetaNetX MNXR186391
